A KEGG ortholog group

[Functional classification]
Enzymes > 3. Hydrolases > 3.4  Acting on peptide bonds (peptidases) > 3.4.19  Omega peptidases > 3.4.19.12  ubiquitinyl hydrolase 1
Peptidases > Cysteine Peptidases > Family C19: ubiquitin-specific protease family
Ubiquitin system > Deubiquitinating enzyme (DUB) > Ubiquitin-specific proteases (UBPs) > UBP/USP

This ortholog is ubiquitin carboxyl-terminal hydrolase 3.
KEGG ortholog K11986
Symbol: USP3
EC: 3.4.19.12

[Genes in model organisms]
Homo sapiens (human): USP3
Mus musculus (house mouse): Usp3
Caenorhabditis elegans (nematode): usp-3
Rattus norvegicus (rat): Usp3

[Cross-references]
GO:

[References]
Nicassio F et al. Human USP3 is a chromatin modifier required for S phase progression and genome stability. Curr Biol 17:1972-7 (2007) doi:10.1016/j.cub.2007.10.034
